Oxytocin receptor mediated signaling pathway
Source: PANTHER, through Pathway Commons. Organism: Homo sapiens.
The pairs below are inferred automatically from reactions and complexes. Any citations are for those, not for the pair itself.

Network:
- diglyceride affects PRKCA, PRKCB, PRKCG, PRKCH, PRKCI, PRKCZ [PMID 13678960]; PRKCD [PMID 11399424, 11749377, 13678960, 16216232, 16678913]; PRKCE [PMID 11749377, 13678960, 16678913]; PRKCQ [PMID 13678960, 15221855, 15343367].
- GTP(4-) affects PLCB1, PLCB2, PLCB3, PLCB4, PLCD1, PLCD4, PLCE1, PLCG1, PLCG2, PLCL1, PLCZ1.
- oxytocin affects GNA11, GNA14, GNAQ, GNB1, GNB2, GNB3, GNB4, GNB5, GNG10, GNG12, GNG2, GNG3, GNG4, GNG5, GNG7, GNG8, GNGT2, OXTR.
- Each of GNA11, GNA14, GNAQ changes the state of PLCB1, PLCB3 [PMID 1328213, 8316840, 9115251, 12039967]; PLCB2 [PMID 1328213, 8316840, 9115251, 10766244, 10779527, 12039967 and 2 more]; PLCB4, PLCD1, PLCD4, PLCE1, PLCG2, PLCL1, PLCZ1; PLCG1 [PMID 7513258, 9299537, 9681449, 10734310, 12761884].
- GNB1 changes the state of PLCB1 [PMID 1328213, 8316840, 12039967, 17675482]; PLCB2 [PMID 1328213, 8316840, 10766244, 10779527, 12039967, 12716374 and 2 more]; PLCB3 [PMID 1328213, 8316840, 10669417, 12039967, 17675482]; PLCB4, PLCD1, PLCD4, PLCE1, PLCL1, PLCZ1; PLCG1 [PMID 1374684, 1381348, 1656221, 2466336, 2833705, 7517665 and 143 more]; PLCG2 [PMID 1374684, 1381348, 2466336, 2833705, 7517665, 7543144 and 135 more].
- Each of GNB2, GNB3, GNB4, GNG10, GNG12, GNG3, GNG4, GNG5, GNG7, GNG8, GNGT2 changes the state of PLCB1, PLCB2, PLCB3, PLCB4, PLCD1, PLCD4, PLCE1, PLCL1, PLCZ1; PLCG1 [PMID 1374684, 1381348, 1656221, 2466336, 2833705, 7517665 and 143 more]; PLCG2 [PMID 1374684, 1381348, 2466336, 2833705, 7517665, 7543144 and 135 more].
- GNB5 changes the state of PLCB1, PLCB3, PLCB4, PLCD1, PLCD4, PLCE1, PLCL1, PLCZ1; PLCB2 [PMID 10212262]; PLCG1 [PMID 1374684, 1381348, 1656221, 2466336, 2833705, 7517665 and 143 more]; PLCG2 [PMID 1374684, 1381348, 2466336, 2833705, 7517665, 7543144 and 135 more].
- GNG2 changes the state of PLCB1 [PMID 1328213, 8316840, 12039967, 17675482]; PLCB2 [PMID 1328213, 8316840, 10212262, 10766244, 10779527, 12039967 and 3 more]; PLCB3 [PMID 1328213, 8316840, 10669417, 12039967, 17675482]; PLCB4, PLCD1, PLCD4, PLCE1, PLCL1, PLCZ1; PLCG1 [PMID 1374684, 1381348, 1656221, 2466336, 2833705, 7517665 and 143 more]; PLCG2 [PMID 1374684, 1381348, 2466336, 2833705, 7517665, 7543144 and 135 more].
- Each of PLCB1, PLCB2, PLCB3 changes the state of PRKCA [PMID 1319997, 1333955, 1374290, 1376928, 1599430, 1644792 and 68 more]; PRKCB [PMID 1319997, 1333955, 1374290, 1376928, 1599430, 1644792 and 60 more]; PRKCD [PMID 1319997, 1333955, 1374290, 1376928, 1599430, 1644792 and 69 more]; PRKCE [PMID 1319997, 1333955, 1374290, 1376928, 1599430, 1644792 and 60 more]; PRKCG [PMID 1319997, 1333955, 1374290, 1376928, 1599430, 1644792 and 51 more]; PRKCH [PMID 1319997, 1333955, 1374290, 1376928, 1599430, 1644792 and 48 more]; PRKCI; PRKCQ [PMID 1319997, 1333955, 1374290, 1376928, 1599430, 1644792 and 62 more]; PRKCZ [PMID 7612269, 8034732, 11048639, 11118617, 11395409, 16861033].
- PLCB4 changes the state of PRKCA [PMID 1333955, 1644792, 2550068, 2841328, 7612269, 7890667 and 26 more]; PRKCB [PMID 1333955, 1644792, 2550068, 2841328, 7612269, 7890667 and 24 more]; PRKCD [PMID 1333955, 1644792, 2550068, 2841328, 7499357, 7612269 and 29 more]; PRKCE [PMID 1333955, 1644792, 2550068, 2841328, 7612269, 7890667 and 20 more]; PRKCG [PMID 1333955, 1644792, 2550068, 2841328, 7890667, 8407970 and 15 more]; PRKCH [PMID 1333955, 1644792, 2550068, 2841328, 7890667, 8407970 and 14 more]; PRKCI; PRKCQ [PMID 1333955, 1644792, 2550068, 2841328, 7612269, 7890667 and 22 more]; PRKCZ [PMID 7612269, 8034732, 11048639, 11118617, 11395409, 16861033].
- Each of PLCD1, PLCE1, PLCZ1 changes the state of PRKCA [PMID 1333955, 1644792, 2550068, 2841328, 7890667, 8407970 and 21 more]; PRKCB [PMID 1333955, 1644792, 2550068, 2841328, 7890667, 8387275 and 19 more]; PRKCD, PRKCE, PRKCH, PRKCQ [PMID 1333955, 1644792, 2550068, 2841328, 7890667, 8407970 and 14 more]; PRKCG [PMID 1333955, 1644792, 2550068, 2841328, 7890667, 8407970 and 15 more]; PRKCI, PRKCZ.
- Each of PLCD4, PLCL1 changes the state of PRKCA, PRKCB, PRKCD, PRKCE, PRKCG, PRKCH, PRKCI, PRKCQ, PRKCZ.
- PLCG1 changes the state of PRKCA [PMID 1319997, 1333955, 1644792, 1708307, 2550068, 2558572 and 62 more]; PRKCB [PMID 1319997, 1333955, 1644792, 1708307, 2550068, 2558572 and 54 more]; PRKCD [PMID 1319997, 1333955, 1644792, 1708307, 2550068, 2558572 and 63 more]; PRKCE [PMID 1319997, 1333955, 1644792, 1708307, 2550068, 2558572 and 54 more]; PRKCG [PMID 1319997, 1333955, 1644792, 1708307, 2550068, 2558572 and 45 more]; PRKCH [PMID 1319997, 1333955, 1644792, 1708307, 2550068, 2558572 and 42 more]; PRKCI; PRKCQ [PMID 1319997, 1333955, 1644792, 1708307, 2550068, 2558572 and 56 more]; PRKCZ [PMID 7612269, 8034732, 11048639, 11118617, 11395409, 16861033].
- PLCG2 changes the state of PRKCA [PMID 1319997, 1333955, 1334462, 1374290, 1376928, 1599430 and 71 more]; PRKCB [PMID 1319997, 1333955, 1334462, 1374290, 1376928, 1599430 and 63 more]; PRKCD [PMID 1319997, 1333955, 1334462, 1374290, 1376928, 1599430 and 72 more]; PRKCE [PMID 1319997, 1333955, 1334462, 1374290, 1376928, 1599430 and 63 more]; PRKCG [PMID 1319997, 1333955, 1374290, 1376928, 1599430, 1644792 and 51 more]; PRKCH [PMID 1319997, 1333955, 1374290, 1376928, 1599430, 1644792 and 48 more]; PRKCI; PRKCQ [PMID 1319997, 1333955, 1334462, 1374290, 1376928, 1599430 and 65 more]; PRKCZ [PMID 1334462, 2196173, 7612269, 8034732, 11048639, 11118617 and 3 more].
- 1-phosphatidyl-1D-myo-inositol 4,5-bisphosphate is consumed under control of PLCB1 [PMID 11672421, 11752597, 15219998, 15343367, 17376402]; PLCB2 [PMID 1644792, 11672421, 11752597, 15219998, 15343367, 17376402]; PLCB3, PLCB4 [PMID 1644792, 2167438, 7607669, 7612006, 7633416, 7789993 and 21 more]; PLCD1 [PMID 1644792, 2167438, 7607669, 7612006, 7633416, 7789993 and 17 more]; PLCD4, PLCE1, PLCL1, PLCZ1 [PMID 1644792, 2167438, 7607669, 7612006, 7633416, 7789993 and 16 more]; PLCG1 [PMID 1644792, 2167438, 7486687, 7607669, 7612006, 7633416 and 27 more]; PLCG2 [PMID 1644792, 2167438, 7607669, 7612006, 7633416, 7789993 and 26 more].
- 1-phosphatidyl-1D-myo-inositol 4,5-bisphosphate is used to produce 1D-myo-inositol 1,4,5-trisphosphate [PMID 7486687, 10579907, 11399424, 11672421, 11752597, 13678960 and 5 more]; diglyceride [PMID 1644792, 2167438, 7486687, 7607669, 7612006, 7633416 and 28 more].
- Each of PLCB1, PLCB2 controls production of 1D-myo-inositol 1,4,5-trisphosphate [PMID 1319997, 1328213, 1708307, 2558572, 3144974, 7683662 and 35 more]; diglyceride [PMID 7612269, 8034732, 11048639, 11118617, 11395409, 11672421 and 4 more].
- PLCB3 controls production of 1D-myo-inositol 1,4,5-trisphosphate [PMID 1319997, 1328213, 1708307, 2558572, 3144974, 7683662 and 35 more]; diglyceride [PMID 1644792, 2167438, 7607669, 7612006, 7612269, 7633416 and 25 more].
- PLCB4 controls production of 1D-myo-inositol 1,4,5-trisphosphate [PMID 11672421, 11752597, 15219998, 15343367, 17376402]; diglyceride [PMID 1644792, 2167438, 7607669, 7612006, 7612269, 7633416 and 25 more].
- Each of PLCD1, PLCD4, PLCE1, PLCL1, PLCZ1 controls production of 1D-myo-inositol 1,4,5-trisphosphate; diglyceride [PMID 1644792, 2167438, 7607669, 7612006, 7633416, 7789993 and 16 more].
- PLCG1 controls production of 1D-myo-inositol 1,4,5-trisphosphate [PMID 1319997, 1708307, 2558572, 3144974, 7486687, 8050374 and 34 more]; diglyceride [PMID 1644792, 2167438, 7486687, 7607669, 7612006, 7612269 and 31 more].
- PLCG2 controls production of 1D-myo-inositol 1,4,5-trisphosphate [PMID 1319997, 1708307, 2558572, 3144974, 8125934, 8316840 and 28 more]; diglyceride [PMID 1334462, 1644792, 2167438, 2196173, 7607669, 7612006 and 31 more].
- Found in complexes with one another: GNA11, OXTR.
- Found in complexes with one another: GNA14, OXTR.
- Found in complexes with one another: GNAQ, OXTR.
- Found in complexes with one another: GNB1, OXTR.
- Found in complexes with one another: GNB2, OXTR.
- Found in complexes with one another: GNB3, OXTR.
- Found in complexes with one another: GNB4, OXTR.
- Found in complexes with one another: GNB5, OXTR.
- Found in complexes with one another: GNG10, OXTR.
- Found in complexes with one another: GNG12, OXTR.
- Found in complexes with one another: GNG2, OXTR.
- Found in complexes with one another: GNG3, OXTR.
- Found in complexes with one another: GNG4, OXTR.
- Found in complexes with one another: GNG5, OXTR.
- Found in complexes with one another: GNG7, OXTR.
- Found in complexes with one another: GNG8, OXTR.
- Found in complexes with one another: GNGT2, OXTR.

Genes (38): GNA11, GNA14, GNAQ, GNB1, GNB2, GNB3, GNB4, GNB5, GNG10, GNG12, GNG2, GNG3, GNG4, GNG5, GNG7, GNG8, GNGT2, OXTR, PLCB1, PLCB2, PLCB3, PLCB4, PLCD1, PLCD4, PLCE1, PLCG1, PLCG2, PLCL1, PLCZ1, PRKCA, PRKCB, PRKCD, PRKCE, PRKCG, PRKCH, PRKCI, PRKCQ, PRKCZ
Small molecules (5): 1-phosphatidyl-1D-myo-inositol 4,5-bisphosphate; 1D-myo-inositol 1,4,5-trisphosphate; GTP(4-); diglyceride; oxytocin